# Roseolovirus DNA helicase/primase complex-associated protein
KEGG ortholog K25250
Symbol: U74

[Pathways]
  Viral replication (map03240)

[Functional classification]
  KEGG Orthology (KO) > Brite Hierarchies > Viral protein families > Viral proteins
  Viral proteins > dsDNA viruses > Human herpesvirus 6

[References]
  Lindquester GJ et al. Restriction endonuclease mapping and molecular cloning of the human herpesvirus 6 variant B strain Z29 genome. Arch Virol 141:367-79 (1996) PMID:8634027
